A lipid-related gene of Drosophila melanogaster (LIPID MAPS Proteome Database).

Similarity: Contains FCH domain. {ECO:0000256 SAAS:SAAS00126025}.
GO function: phospholipid binding (ISM)
GO component: cytoplasm (IDA)
Domains: FCH domain; Mu homology domain; Muniscin C-terminal

Together, these records describe CG8176, CG8176 gene product from transcript CG8176-RF (Drosophila melanogaster).